A drug

## Properties
- Formula: C21H19ClFNO4S
- Exact mass: 435.0707
- Mol weight: 435.90

## Efficacy
- Anti-atherosclerotic, Antidyslipidemia, Prostaglandin D2 receptor antagonist

## Targets
- PTGDR

## Pathways of the targets
- Neuroactive ligand-receptor interaction (hsa04080)

This drug is Laropiprant (INN/USAN).
KEGG drug D08940

## Classification
- Target-based classification of drugs > G Protein-coupled receptors > Rhodopsin family > Prostaglandin > PTGDR

## Comment
- Treatment of atherosclerosis, dyslipidemia, and conditions when administered with niacin

## Cross-references
- CAS: 571170-77-9
- PubChem: 96025623
- LigandBox: D08940
